Type: complex
Organism: Homo sapiens

Targets:
- [this complex] up-regulates mRNA_nuclear_export (phenotype) (indirect). PMID 11532962
- [this complex] up-regulates the activity of Upf-EJC (complex) by binding. PMID 18066079
- [this complex] up-regulates the activity of messenger RNA (small molecule) by relocalization. PMID 11532962

Regulator: Exon junction complex
Identifier: SIGNOR-C369
Members: CASC3, EIF4A3, MAGOH, RBM8A